Complex: CALM-IQCB1-RPGR complex
Organism: Bos taurus
Source: CORUM 5.0

Subunits:
- CALM
- IQCB1
- RPGR